Mannitol
Oryctolagus cuniculus, Comparative Toxicogenomics Database, MeSH D008353

Interactions in context:
- Mannitol inhibits the reaction [CYP2B4 protein results in increased metabolism of Benzene] (PMID 6305935)
- Mannitol inhibits the reaction [[CYP2B4 protein results in increased metabolism of Benzene] which results in increased abundance of Phenol] (PMID 6305935)
